Relations of Homo sapiens RBM39 in PhosphoSitePlus, through Pathway Commons

RBM39 has its phosphorylation controlled by ABL1 [PMID 18669648, 20686112, 20833797, 21983960, 22496350, 23312004 and 4 more].